REN
Organism: Homo sapiens

Complexes listed under this subunit:
1. REN x2 [PDB; PDB:3g6z, PDB:4gj6, PDB:3vsx, PDB:3oqf, PDB:3vyd, PDB:5t4s, PDB:5sy3, PDB:7xgk]